inward rectifier potassium channel
KEGG ortholog K08715
Symbol: IRPC

## Functional classification
* KEGG Orthology (KO) > Brite Hierarchies > Protein families: signaling and cellular processes > Transporters
* Transporters > Other transporters > Pores ion channels

## Genes in model organisms
* Synechocystis sp. PCC 6803: slr5078

## Cross-references
* TC: 1.A.2.2

## References
* Enkvetchakul D et al. Functional characterization of a prokaryotic Kir channel. J Biol Chem 279:47076-80 (2004) doi:10.1074/jbc.C400417200
